tyrphostin A23
Homo sapiens, Comparative Toxicogenomics Database, MeSH C060641

Interactions in context:
- tyrphostin A23 inhibits the reaction [methoxyacetic acid promotes the reaction [Testosterone results in increased activity of AR protein]] (PMID 18486176)

Effects on cell and tissue processes:
- tyrphostin A23 inhibits the reaction [Quercetin results in increased chloride transport], in Lung, Epithelial Cells (PMID 19251944)
- tyrphostin A23 inhibits the reaction [SERPINC1 protein results in increased positive regulation of monocyte chemotaxis], in Monocytes (PMID 11801740)
